Category: Cytosol;Midbody
Organism: Homo sapiens
Source: HPA subcellular, additional location

Members (4):
1. CENPV, MAPK4, NEXMIF, PRR16